Organism: Klebsiella pneumoniae subsp. pneumoniae (strain ATCC 700721 / MGH 78578)

Sub-pathway: L-lactaldehyde and glycerone phosphate from L-fucose
Step 1 of 3: L-fucose isomerase, gene fucI (KPN78578_30930), UniProt A6TD83, EC 5.3.1.25
  L-fucose = L-fuculose [RHEA:17233]
  Cofactors: Mn(2+)
  Location: Cytoplasm
  Function: Converts the aldose L-fucose into the corresponding ketose L-fuculose.
  Evidence for the pathway: by sequence model

Pathway: L-fucose degradation (carbohydrate degradation) in Klebsiella pneumoniae subsp. pneumoniae (strain ATCC 700721 / MGH 78578).
